# microRNA 19
KEGG ortholog K17005
Symbol: MIR19

## Pathways
* MicroRNAs in cancer (map05206)

## Functional classification
* KEGG Orthology (KO) > Brite Hierarchies > Protein families: signaling and cellular processes > Exosome
* KEGG Orthology (KO) > Brite Hierarchies > RNA family > Non-coding RNAs
* Exosome > Exosomal RNA > Exosomal RNA of renal carcinoma cells
* Non-coding RNAs > Small non-coding RNA > Micro RNA

## Genes in model organisms
* Homo sapiens (human): MIR19A, MIR19B1, MIR19B2
* Mus musculus (house mouse): Mir19a
* Rattus norvegicus (rat): Mir19b2, Mir19a, Mir19b1
* Danio rerio (zebrafish): dre-mir-19a

## References
* Olive V et al. mir-17-92: a polycistronic oncomir with pleiotropic functions. Immunol Rev 253:158-66 (2013) doi:10.1111/imr.12054
* Wang X and Chen Z. MicroRNA-19a functions as an oncogenic microRNA in non-small cell lung cancer by targeting the suppressor of cytokine signaling 1 and mediating STAT3 activation. Int J Mol Med 35:839-46 (2015) doi:10.3892/ijmm.2015.2071
